Possible Homo sapiens genes, matched automatically to the figure's text: MAPK1, MAPK11, MAPK12, MAPK13, GPR135, MAPK10, MAPK3, MAPK9, MAPK14, MVP, MAPK8

Caption: UVB stimulates the production of PAF and ox-GPCs via reactive oxygen species, which then act upon the keratinocyte PAF-R resulting in MVP formation and release. This model denotes that this process of UVB-MVP production could be potentially inhibited by antioxidants, PAF-R antagonists, as well as by agents that could possibly interrupt the MVP formation in response to PAF-R activation (e.g., MAPK inhibitors).
Paper: UVB-generated Microvesicle Particles: A Novel Pathway by Which a Skin-specific Stimulus Could Exert Systemic Effects. Katherine Fahy, et al. Photochem Photobiol. ;93(4):937-942. PMC5494001, Figure 2
Pathway figure: UVB-generated Microvesicle Particles: A Novel Pathway by Which a Skin-specific Stimulus Could Exert Systemic Effects
